Network of lncRNAs involved in regulating the Th cell activation pathway in tongue squamous cell carcinoma
Long non-coding RNA expression profiles and related regulatory networks in areca nut chewing-induced tongue squamous cell carcinoma. Panchun Li, et al. Oncol Lett. 2020 Dec;20(6):302. PMC7573881, Figure 5

Network of lncRNAs involved in regulating the Th cell activation pathway in tongue squamous cell carcinoma. The lncRNAs were derived from the co-expression network and had similar expression trends compared with the mRNAs in the Th cell activation pathway. The triangles represent lncRNAs. Round and oval represent mRNAs. Red and pink represent upregulation, green represents downregulation and white represents no difference in expression. lncRNA, long non-coding RNA.

Automatic matches of the figure's words to Homo sapiens gene names (unchecked): CD8A, ICAM1, CD4, GRB2, SOCS1, SOCS3, STAT4, RUNX3, GATA3, STAT3, MIR21, MIR155, MIR146A, MIR29A, CCR5, CXCR3, IFNG
